# Pld, Phospholipase D (Drosophila melanogaster)

Lipid-related gene in the LIPID MAPS Proteome Database (LMP009106). Gene ID 35554. UniProt Q7KML4, B7YZT5.

Synonyms: CG12110; Dmel\CG12110; dPld; dPLD; pld; PLD; pld1
Map Location: 42A14-42A14
GO function: N-acylphosphatidylethanolamine-specific phospholipase D activity (IEA); phosphatidylinositol binding (IEA); phospholipase D activity (IDA)
GO process: cellularization (IMP); gastrulation involving germ band extension (IMP); Golgi organization (IMP); phototransduction (IMP); positive regulation of Golgi vesicle fusion to target membrane (IMP)
GO component: cytoplasmic vesicle (IDA)
Domains: Phospholipase D family; Phospholipase D, eukaryota; Phospholipase D-like domain; Phospholipase D/Transphosphatidylase; Phox homologous domain; Pleckstrin homology-like domain